(+)-dehydrodiconiferyl acid + a quinone = (+)-dehydrodiconiferyl acid ketone + a quinol
Rhea reaction RHEA:49868

Participants:
- (+)-dehydrodiconiferyl acid [ent-glycosmisate]: CHEBI:131937; formula C20H19O7, charge -1; SMILES COc1cc([C@H]2Oc3c(OC)cc(/C=C/C(=O)[O-])cc3[C@@H]2CO)ccc1O
- a quinone [1,4-benzoquinones]: CHEBI:132124; formula C6O2R4, charge 0; SMILES [1*]C1=C([2*])C(=O)C([3*])=C([4*])C1=O
- (+)-dehydrodiconiferyl acid ketone [(+)-DCA-CL(1−)]: CHEBI:131936; formula C20H17O7, charge -1; SMILES COc1cc([C@H]2Oc3c(OC)cc(/C=C/C(=O)[O-])cc3[C@@H]2C=O)ccc1O
- a quinol [hydroquinones]: CHEBI:24646; formula C6H2O2R4, charge 0; SMILES [1*]c1c([2*])c(O)c([3*])c([4*])c1O
Reaction SMILES (left to right): COC1=CC([C@H]2OC3=C(OC)C=C(/C=C/C(=O)[O-])C=C3[C@@H]2CO)=CC=C1O.[1*]C1=C([2*])C(=O)C([3*])=C([4*])C1=O>>COC1=CC([C@H]2OC3=C(OC)C=C(/C=C/C(=O)[O-])C=C3[C@@H]2C=O)=CC=C1O.[1*]C1=C(O)C([4*])=C([3*])C(O)=C1[2*]
Status: approved, chemically balanced.
Cross-references: MetaCyc RXN-17550
Comment: RHEA:49868 part of RHEA:49864

Literature: PMID:26362985
